RECON1: Steroid Metabolism
Organism: Homo sapiens
58 reactions and 33 genes.

- 5alpha-Dihydrotestosterone + 3'-Phosphoadenylyl sulfate → 5alpha-Dihydrotestosterone sulfate + H+ + Adenosine 3',5'-bisphosphate in the cytosol. 5alpha-Dihydrotestosterone sulfotransferase, encoded by SULT2A1.
- 17alpha-Hydroxypregnenolone + NAD+ → 17alpha-Hydroxyprogesterone + H+ + NADH in the cytosol. 3 beta-hydroxysteroid dehydrogenase/delta 5-->4-isomerase type I (EC 5.3.3.1), encoded by HSD3B1.
- Cortsn r + H+ + NADPH ⇌ Crtsl c + NADP+ in the endoplasmic reticulum. 11-beta-hydroxysteroid dehydrogenase type 1 (EC 1.1.1.146), encoded by HSD11B1 or HSD11B1.
- Cortsn r + H+ + NADH ⇌ Crtsl c + NAD+ in the endoplasmic reticulum. 11-beta-hydroxysteroid dehydrogenase type 2 (EC 1.1.1.146), encoded by HSD11B2.
- Chsterol c + H+ + NADPH + 2 O2 → 4-Methylpentanal + 2 H2O + NADP+ + Prgnlone c in the mitochondria. Cytochrome P450 11A1, mitochondrial [Precursor], encoded by CYP11A1.
- 11-Deoxycorticosterone + H+ + NADPH + O2 → Corticosterone + H2O + NADP+ in the mitochondria. Steroid 11-beta-hydroxylase, encoded by CYP11B1.
- 11docrtsl c + H+ + NADPH + O2 → Crtsl c + H2O + NADP+ in the mitochondria. Steroid 11-beta-hydroxylase (EC 1.14.15.4), encoded by CYP11B1.
- 11-Deoxycorticosterone + H+ + NADPH + 2 O2 → Aldstrn c + 2 H2O + NADP+ in the mitochondria. Steroid 11-beta-hydroxylase, encoded by CYP11B2.
- Estrone 3-sulfate + H2O → Estrone cytosol + H+ + Sulfate in the endoplasmic reticulum. Steryl-sulfatase (EC 3.1.6.2), encoded by STS.
- Estrone cytosol + H+ + NADPH → Estradiol c + NADP+ in the endoplasmic reticulum. Testicular 17-beta-hydroxysteroid dehydrogenase (EC 1.1.1.51, 1.1.1.62), encoded by HSD17B7.
- Estradiol c + H+ + NADPH + O2 → H2O + 4,17 dihydroxy estradiol + NADP+ in the endoplasmic reticulum. Cytochrome P450 1B1, encoded by CYP1B1.
- Estradiol c + UDP-D-glucuronate → 17beta-estradiol 3-glucosiduronic acid + UDP in the endoplasmic reticulum. UDP-glucuronosyltransferase 1-10 precursor, microsomal (EC 2.4.1.17), encoded by UGT1A8 or UGT1A10.
- Estrone cytosol + H+ + NADH → Estradiol c + NAD+ in the endoplasmic reticulum. 17-beta-hydroxysteroid dehydrogenase (EC 1.1.1.51, 1.1.1.62), encoded by HSD17B2.
- Estrone cytosol + UDP-D-glucuronate → Estrone 3-glucosiduronic acid + UDP in the endoplasmic reticulum. UDP-glucuronosyltransferase 1-10 precursor, microsomal (EC 2.4.1.17), encoded by UGT1A8 or UGT1A10.
- Cholesterol sulfate + H2O → Chsterol c + H+ + Sulfate in the endoplasmic reticulum. Steryl-sulfatase (EC 3.1.6.2), encoded by STS.
- H2O + Pregnenolone sulfate → H+ + Prgnlone c + Sulfate in the endoplasmic reticulum. Steryl-sulfatase (EC 3.1.6.2), encoded by STS.
- NAD+ + Prgnlone c → H+ + NADH + Prgstrn c in the endoplasmic reticulum. 3 beta-hydroxysteroid dehydrogenase/delta 5-->4-isomerase type I (EC 5.3.3.1), encoded by HSD3B2.
- H+ + NADPH + O2 + Prgstrn c → 11-Deoxycorticosterone + H2O + NADP+ in the endoplasmic reticulum. Steroid 21-hydroxylase (EC 1.14.13), encoded by CYP21A2.
- H+ + NADPH + O2 + Prgstrn c → 17alpha-Hydroxyprogesterone + H2O + NADP+ in the endoplasmic reticulum. Cytochrome P450 17A1 (EC 1.14.99.9), encoded by CYP17A1.
- 17alpha-Hydroxyprogesterone + H+ + NADPH + O2 → 11docrtsl c + H2O + NADP+ in the endoplasmic reticulum. Steroid 21-hydroxylase (EC 1.14.13), encoded by CYP21A2.
- 17alpha-Hydroxyprogesterone + H+ + NADPH + 0.5 O2 → Acetaldehyde + Androst-4-ene-3,17-dione + H2O + NADP+ in the endoplasmic reticulum. Cytochrome P450 17A1 (EC 1.14.99.9), encoded by CYP17A1.
- Androst-4-ene-3,17-dione + H+ + NADPH → NADP+ + Tststerone c in the endoplasmic reticulum. Testicular 17-beta-hydroxysteroid dehydrogenase (EC 1.1.1.64), encoded by HSD17B3.
- NADPH + 2 O2 + Tststerone c → Estradiol c + Formate + 2 H2O + NADP+ in the endoplasmic reticulum. Aromatase, encoded by CYP19A1 or CYP19A1.
- H+ + NADPH + O2 + Tststerone c → H2O + NADP+ + W hydroxy testosterone; 19-Hydroxytestosterone in the endoplasmic reticulum. Cytochrome p450 P450 3A43 (EC 1.14.14.1), encoded by CYP3A43 or CYP3A43 or CYP3A43.
- H+ + NADPH + O2 + Tststerone c → 6 beta hydroxy testosterone + H2O + NADP+ in the endoplasmic reticulum. Cytochrome p450 P450 3A7, encoded by CYP3A7.
- H+ + NADPH + Tststerone c → 5alpha-Dihydrotestosterone + NADP+ in the endoplasmic reticulum. 3-oxo-5-alpha-steroid 4-dehydrogenase (EC 1.3.1.3), encoded by SRD5A2 or SRD5A1.
- 5alpha-Dihydrotestosterone + UDP-D-glucuronate → 5alpha-Dihydrotestosterone glucuronide + UDP in the endoplasmic reticulum. UDP-glucuronosyltransferase 1-10 precursor, microsomal, encoded by UGT2B28.
- Tststerone c + UDP-D-glucuronate → Testosterone 3-glucosiduronic acid + UDP in the endoplasmic reticulum. UDP-glucuronosyltransferase 1-10 precursor, microsomal (EC 2.4.1.17), encoded by UGT1A10 or UGT1A8 or UGT2B28.
- Androst-4-ene-3,17-dione + H+ + NADH → NAD+ + Tststerone c in the endoplasmic reticulum. 17-beta-hydroxysteroid dehydrogenase (EC 1.1.1.51), encoded by HSD17B2.
- Androst-4-ene-3,17-dione + NADPH + 2 O2 → Estrone cytosol + Formate + 2 H2O + NADP+ in the endoplasmic reticulum. Aromatase, encoded by CYP19A1 or CYP19A1.
- Androst-4-ene-3,17-dione + H+ + NADPH → 5alpha-androstane-3,17-dione + NADP+ in the endoplasmic reticulum. 3-oxo-5-alpha-steroid 4-dehydrogenase (EC 1.3.1.22), encoded by SRD5A1 or SRD5A2.
- 5alpha-androstane-3,17-dione + H+ + NADH ⇌ Andrstrn c + NAD+ in the endoplasmic reticulum. 3 alpha-hydroxysteroid dehydrogenase (type 3) (EC 1.1.1.50), encoded by AKR1C4.
- Andrstrn c + H+ + NADPH + 1.5 O2 → 16alpha-hydroxydehydroepiandrosterone + 2 H2O + NADP+ in the endoplasmic reticulum. 17-beta-hydroxysteroid dehydrogenase (type 7), encoded by HSD17B7.
- 16alpha-hydroxydehydroepiandrosterone + H+ + NADH → 5alpha-androstane-3,17-dione + H2O + NAD+ in the endoplasmic reticulum. 3 beta-hydroxysteroid dehydrogenase type 1, encoded by HSD3B2.
- 5alpha-androstane-3,17-dione + H+ + NADPH ⇌ Andrstrn c + NADP+ in the endoplasmic reticulum. 3 alpha-hydroxysteroid dehydrogenase (type 3) (EC 1.1.1.50), encoded by AKR1C4.
- Andrstrn c + UDP-D-glucuronate → Androsterone glucuronide + UDP in the endoplasmic reticulum. UDP-glucuronosyltransferase 1-10 precursor, microsomal (EC 2.4.1.17), encoded by UGT2B7 or UGT2B17 or UGT2B28 or UGT1A10 or UGT1A8.
- 16alpha-hydroxydehydroepiandrosterone + H+ + NADPH → 5alpha-androstane-3,17-dione + H2O + NADP+ in the endoplasmic reticulum. 3 beta-hydroxysteroid dehydrogenase type 1, encoded by HSD3B2.
- H+ + NADPH + O2 + Prgnlone c → 17alpha-Hydroxypregnenolone + H2O + NADP+ in the endoplasmic reticulum. Cytochrome P450 17A1 (EC 1.14.99.9), encoded by CYP17A1.
- 17alpha-Hydroxypregnenolone + NAD+ → 17alpha-Hydroxyprogesterone + H+ + NADH in the endoplasmic reticulum. 3 beta-hydroxysteroid dehydrogenase/delta 5-->4-isomerase type I (EC 5.3.3.1), encoded by HSD3B2.
- 17alpha-Hydroxypregnenolone + H+ + NADPH + 0.5 O2 → Acetaldehyde + Dehydroepiandrosterone + H2O + NADP+ in the endoplasmic reticulum. Cytochrome P450 17A1 (EC 1.14.99.9), encoded by CYP17A1.
- Dehydroepiandrosterone + NAD+ → Androst-4-ene-3,17-dione + H+ + NADH in the endoplasmic reticulum. 3 beta-hydroxysteroid dehydrogenase/delta 5-->4-isomerase type I (EC 5.3.3.1), encoded by HSD3B2.
- Dehydroepiandrosterone sulfate + H2O → Dehydroepiandrosterone + H+ + Sulfate in the endoplasmic reticulum. Steryl-sulfatase (EC 3.1.6.2), encoded by STS.
- Bilirubin cytosol + 2 H+ + UDP-D-glucuronate ⇌ Bilirubin monoglucuronide + UDP in the endoplasmic reticulum. UDP-glucuronosyltransferase 1-10 precursor, microsomal (EC 2.4.1.17), encoded by UGT1A8.
- Bilirubin cytosol + 2 UDP-D-glucuronate → Bilirubin beta-diglucuronide + 2 UDP in the endoplasmic reticulum. UDP-glucuronosyltransferase 1-10 precursor, microsomal (EC 2.4.1.95), encoded by UGT1A8 or UGT1A10.
- 3alpha-Hydroxy-5beta-androstan-17-one + UDP-D-glucuronate → Etiocholan-3alpha-ol-17-one 3-glucuronide + UDP in the endoplasmic reticulum. UDP-glucuronosyltransferase 1-10 precursor, microsomal (EC 2.4.1.17), encoded by UGT1A8 or UGT1A10.
- Estriol c + UDP-D-glucuronate → 16-Glucuronide-estriol + UDP in the endoplasmic reticulum. UDP-glucuronosyltransferase 1-10 precursor, microsomal (EC 2.4.1.17), encoded by UGT2B28 or UGT2B4 or UGT1A8 or UGT1A10.
- 3'-Phosphoadenylyl sulfate + Tststerone c → H+ + Adenosine 3',5'-bisphosphate + Tststerones c in the cytosol. Testosterone sulfotransferase, encoded by SULT2A1 or SULT2A1.
- H+ + NADPH + Prgstrn c → 20alpha-Hydroxyprogesterone + NADP+ in the cytosol. Aldo-keto reductase family 1, member C1 (chlordecone reductase; 3-alpha hydroxysteroid dehydrogenase, type I; dihydrodiol dehydrogenase 4) (EC 1.1.1.149), encoded by AKR1C1.
- Chsterol c + 3'-Phosphoadenylyl sulfate → Cholesterol sulfate + H+ + Adenosine 3',5'-bisphosphate in the cytosol. Steroid sulfotransferase (EC 2.8.2.2), encoded by SULT2B1.
- Cholesterol sulfate + H2O → Chsterol c + H+ + Sulfate in the cytosol. Steryl-sulfatase (EC 3.1.6.2), encoded by STS.
- Dehydroepiandrosterone + 3'-Phosphoadenylyl sulfate → Dehydroepiandrosterone sulfate + H+ + Adenosine 3',5'-bisphosphate in the cytosol. Dehydroepiandrosterone sulfotransferase (EC 2.8.2.15, 2.8.2.2), encoded by SULT2A1 or SULT1E1.
- Dehydroepiandrosterone sulfate + H2O → Dehydroepiandrosterone + H+ + Sulfate in the cytosol. Steryl-sulfatase (EC 3.1.6.2), encoded by STS.
- Estrone cytosol + 3'-Phosphoadenylyl sulfate → Estrone 3-sulfate + H+ + Adenosine 3',5'-bisphosphate in the cytosol. Estrogen sulfotransferase (EC 2.8.2.4), encoded by SULT1E1 or SULT1A1 or SULT1A1 or SULT1A1 or SULT1A1 or SULT1A1.
- Estrone 3-sulfate + H2O → Estrone cytosol + H+ + Sulfate in the cytosol. Steryl-sulfatase (EC 3.1.6.2), encoded by STS.
- Estrone cytosol + H+ + NADPH ⇌ Estradiol c + NADP+ in the cytosol. Testicular 17-beta-hydroxysteroid dehydrogenase (EC 1.1.1.51, 1.1.1.62), encoded by HSD17B1 or HSD17B8.
- NAD+ + Prgnlone c → H+ + NADH + Prgstrn c in the cytosol. 3 beta-hydroxysteroid dehydrogenase/delta 5-->4-isomerase type I (EC 5.3.3.1), encoded by HSD3B1.
- 3'-Phosphoadenylyl sulfate + Prgnlone c → H+ + Adenosine 3',5'-bisphosphate + Pregnenolone sulfate in the cytosol. Steroid sulfotransferase (EC 2.8.2.2), encoded by SULT2B1 or SULT2A1.
- H2O + Pregnenolone sulfate → H+ + Prgnlone c + Sulfate in the cytosol. Steryl-sulfatase (EC 3.1.6.2), encoded by STS.